Class: enzyme

Ligands:
INCB3619 (inhibitor, inhibition; pIC50 6.0; human; PMID 18790648)

Target: ADAM8
Family: M12: Astacin/Adamalysin
Genes: human ADAM8; mouse Adam8; rat Adam8